# Abhd5, abhydrolase domain containing 5 (Rattus norvegicus)

Lipid-related gene in the LIPID MAPS Proteome Database (LMP013398). Gene ID 316122. UniProt Q6QA69.

Synonyms: CGI-58;
Alternate names: 1-acylglycerol-3-phosphate O-acyltransferase ABHD5; lipid droplet-binding protein CGI-58; abhydrolase domain-containing protein 5;
Map Location: 8q32
EC Number: 2.3.1.51
Catalytic Activity: Acyl-CoA + 1-acyl-sn-glycerol 3-phosphate = CoA + 1,2-diacyl-sn-glycerol 3-phosphate.
Function: Lysophosphatidic acid acyltransferase which functions in phosphatidic acid biosynthesis. May regulate the cellular storage of triacylglycerol through activation of the phospholipase PNPLA2. Involved in keratinocyte differentiation (By similarity)
Induction: Increased in the early stage of adipocyte differentiation
Similarity: Belongs to the peptidase S33 family. ABHD4/ABHD5 subfamily
Subcellular Location: Cytoplasm . Lipid droplet . Note=Colocalized with PLIN and ADRP on the surface of lipid droplets. The localization is dependent upon the metabolic status of the adipocytes and the activity of PKA.
Subunit: Interacts with ADRP and PLIN. Interacts with PNPLA2 (By similarity). Interacts with PLIN5; promotes interaction with PNPLA2. {ECO:0000250, ECO:0000269 PubMed:15136565, ECO:0000269 PubMed:23408028}.
Reactome pathways: Hormone-sensitive lipase (HSL)-mediated triacylglycerol hydrolysis; Lipid digestion, mobilization, and transport; Metabolism; Metabolism of lipids and lipoproteins
GO function: 1-acylglycerol-3-phosphate O-acyltransferase activity (IEA)
GO process: cell differentiation (IEA); fatty acid metabolic process (IEA); lipid metabolic process (IDA); negative regulation of sequestering of triglyceride (ISS); phosphatidic acid biosynthetic process (ISS); positive regulation of lipoprotein lipase activity (IEA); positive regulation of triglyceride catabolic process (ISS)
GO component: cytosol (ISS); lipid particle (ISS); nucleus (IEA)
Domains: Alpha/Beta hydrolase fold; Alpha/beta hydrolase fold-1